# Module M16: isoprenoid catabolic process

Organism: Pseudomonas aeruginosa PAO1
Source: Abasy Atlas
Method: natural decomposition of the regulatory network into locally independent modules

Genes:
- liuA: isovaleryl-CoA dehydrogenase
- liuB: methylcrotonyl-CoA carboxylase subunit beta
- liuC: gamma-carboxygeranoyl-CoA hydratase
- liuD: methylcrotonyl-CoA carboxylase subunit alpha
- liuE: hydroxymethylglutaryl-CoA lyase
- liuR: regulator of liu genes

Enriched processes: isoprenoid catabolic process (GO:0008300, q = 2.5e-13)
